The hypothetical estrogen-induced signaling pathway in neurons
A Hypothesis Regarding the Molecular Mechanism Underlying Dietary Soy-Induced Effects on Seizure Propensity. Cara Jean Westmark. Front Neurol. 2014;5:169. PMC4153031, F2

Model of the hypothetical estrogen-induced signaling pathway in neurons. (1) mGluR5 is a primary target for drug development in FXS. (2) Cell stimulation causes clustering of mGluR5 receptors and altered interactions with scaffolding proteins such as ER, caveolin and Homer, which likely alter downstream signaling events. Daidzein or other estrogenic compounds act as ER agonists. (3) mGluR5 is known to signal through FMRP, a translational repressor. The absence of FMRP in Fmr1KO cells results in constitutive, unregulated protein synthesis in response to mGluR5 stimulation. (4) Altered mGluR5/FMRP signaling modulates the synthesis of numerous synaptic proteins including APP, microtubule-associated protein 1B (Map1B), and postsynaptic density protein 95 (PSD95). Excessive production and accumulation of these synaptic proteins contributes to elevated epileptiform activity and FXS pathology.

Text mining of the figure suggests these Homo sapiens genes: CAV1, MAP1B, APP
